MNXR188533: 5'-nucleotidase (AMP)

Reaction: adenosine + phosphate = AMP + H2O
Mass and charge balanced.
Compounds:
- adenosine (MNXM1105760; chebi:16335), C10H13N5O4, charge 0, SMILES NC1=NC=NC2=C1N=CN2[C@@H]1O[C@H](CO)[C@@H](O)[C@H]1O
- phosphate (MNXM9; chebi:43474), HO4P, charge -2, SMILES [H]OP(=O)([O-])[O-]
- AMP (MNXM728294; chebi:456215), C10H12N5O7P, charge -2, SMILES NC1=NC=NC2=C1N=CN2[C@@H]1O[C@H](COP(=O)([O-])[O-])[C@@H](O)[C@H]1O
- H2O (WATER; mnx:WATER), H2O, charge 0, SMILES [H]O[H]
EC numbers: 3.1.3; 3.1.3.1 (alkaline phosphatase); 3.1.3.2 (acid phosphatase); 3.1.3.5 (5'-nucleotidase)

The same reaction in each source database:
- BiGG NTD7 (5'-nucleotidase (AMP)): Adenosine + Phosphate = AMP C10H12N5O7P + H2O H2O
- BiGG NTD7e (5'-nucleotidase (AMP), extracellular): Adenosine + Phosphate = AMP C10H12N5O7P + H2O H2O
- BiGG NTD7l (5'-nucleotidase (AMP), lysosome): Adenosine + Phosphate = AMP C10H12N5O7P + H2O H2O
- BiGG NTD7pp (5'-nucleotidase (AMP)): Adenosine + Phosphate = AMP C10H12N5O7P + H2O H2O
- BiGG r0047 (Adenosine 5-monophosphate phosphohydrolase Purine metabolism): Adenosine + Phosphate = AMP C10H12N5O7P + H2O H2O
- KEGG R00183 (adenosine 5'-monophosphate phosphohydrolase): AMP + H2O <=> Adenosine + Orthophosphate
- MetaCyc AMP-DEPHOSPHORYLATION-RXN: AMP + H2O => adenosine + phosphate
- Rhea 29375: AMP + H2O = adenosine + phosphate
- SABIO-RK 295: H2O + AMP = Phosphate + Adenosine
- ModelSEED rxn00132 (Adenosine 5'-monophosphate phosphohydrolase; 5'-AMP nucleotidase; 5'-AMPase; 5'-adenylic phosphatase; 5'-mononucleotidase; 5'-nucleotidase; 5'-nucleotidase (AMP); 5'-ribonucleotide phosphohydrolase; AMP phosphatase; AMP phosphohydrolase; AMP-5'-nucleotidase; AMPase; IMP 5'-nucleotidase; R00183; UMPase; adenosine 5'-phosphatase; adenosine monophosphatase; amp nucleotidase; snake venom 5'-nucleotidase; thimidine monophosphate nucleotidase; uridine 5'-nucleotidase): H2O + AMP = Phosphate + Adenosine
- ModelSEED rxn18970 (adenosine 5'-phosphatase; 5'-AMP nucleotidase; 5'-AMPase; 5'-adenylic phosphatase; 5'-mononucleotidase; 5'-nucleotidase; 5'-nucleotidase (AMP); 5'-ribonucleotide phosphohydrolase; 5-NUCLEOTID-RXN.p.metaexp.ADENOSINE_AMP; AMP phosphatase; AMP phosphohydrolase; AMP-5'-nucleotidase; AMPase; Adenosine 5'-monophosphate phosphohydrolase; IMP 5'-nucleotidase; UMPase; adenosine monophosphatase; amp nucleotidase; snake venom 5'-nucleotidase; thimidine monophosphate nucleotidase; uridine 5'-nucleotidase): H2O + AMP = Phosphate + Adenosine
- ModelSEED rxn30611 (AMP-DEPHOSPHORYLATION-RXN; 5'-AMP nucleotidase; 5'-AMPase; 5'-adenylic phosphatase; 5'-mononucleotidase; 5'-nucleotidase; 5'-nucleotidase (AMP); 5'-ribonucleotide phosphohydrolase; AMP phosphatase; AMP phosphohydrolase; AMP-5'-nucleotidase; AMPase; Adenosine 5'-monophosphate phosphohydrolase; IMP 5'-nucleotidase; UMPase; adenosine 5'-phosphatase; adenosine monophosphatase; amp nucleotidase; reac_179; snake venom 5'-nucleotidase; thimidine monophosphate nucleotidase; uridine 5'-nucleotidase): H2O + AMP = Phosphate + Adenosine
- ModelSEED rxn31965 (5'-nucleotidase; 5'-AMP nucleotidase; 5'-AMPase; 5'-adenylic phosphatase; 5'-mononucleotidase; 5'-nucleotidase (AMP); 5'-ribonucleotide phosphohydrolase; AMP phosphatase; AMP phosphohydrolase; AMP-5'-nucleotidase; AMPase; Adenosine 5'-monophosphate phosphohydrolase; IMP 5'-nucleotidase; UMPase; adenosine 5'-phosphatase; adenosine monophosphatase; amp nucleotidase; rxn174_m; snake venom 5'-nucleotidase; thimidine monophosphate nucleotidase; uridine 5'-nucleotidase): H2O + AMP = Phosphate + Adenosine
- ModelSEED rxn31971 (5'-nucleotidase; 5'-AMP nucleotidase; 5'-AMPase; 5'-adenylic phosphatase; 5'-mononucleotidase; 5'-nucleotidase (AMP); 5'-ribonucleotide phosphohydrolase; AMP phosphatase; AMP phosphohydrolase; AMP-5'-nucleotidase; AMPase; Adenosine 5'-monophosphate phosphohydrolase; IMP 5'-nucleotidase; UMPase; adenosine 5'-phosphatase; adenosine monophosphatase; amp nucleotidase; rxn174_v; snake venom 5'-nucleotidase; thimidine monophosphate nucleotidase; uridine 5'-nucleotidase): H2O + AMP = Phosphate + Adenosine
- ModelSEED rxn31973 (5'-nucleotidase; 5'-AMP nucleotidase; 5'-AMPase; 5'-adenylic phosphatase; 5'-mononucleotidase; 5'-nucleotidase (AMP); 5'-ribonucleotide phosphohydrolase; AMP phosphatase; AMP phosphohydrolase; AMP-5'-nucleotidase; AMPase; Adenosine 5'-monophosphate phosphohydrolase; IMP 5'-nucleotidase; UMPase; adenosine 5'-phosphatase; adenosine monophosphatase; amp nucleotidase; rxn174_r; snake venom 5'-nucleotidase; thimidine monophosphate nucleotidase; uridine 5'-nucleotidase): H2O + AMP = Phosphate + Adenosine
- VMH NTD7: Water + AMP => hydrogenphosphate + Adenosine
- VMH NTD7e: Water + AMP => Adenosine + hydrogenphosphate
- VMH NTD7l: Water + AMP => hydrogenphosphate + Adenosine
- VMH r0047: Water + AMP => hydrogenphosphate + Adenosine
